MNXR147809: beta-ketoacyl-[acyl-carrier-protein] synthase I

Reaction: CO2 + a soluble [acyl-carrier protein] + a long-chain 3-oxoacyl-[acp] = H(+) + a long-chain fatty acyl-[acyl-carrier protein] + a malonyl-[acp]
Mass and charge balanced.
Compounds:
- CO2 (MNXM13; chebi:16526), CO2, charge 0, SMILES O=C=O
- a soluble [acyl-carrier protein] (MNXM740695; metacycM:ACP), C14H25N3O8PS*2, charge -1, SMILES [*]N[C@@H](COP(=O)([O-])OCC(C)(C)[C@@H](O)C(=O)NCCC(=O)NCCS)C([*])=O
- a long-chain 3-oxoacyl-[acp] (MNXM743913; metacycM:Long-Chain-3-oxo-ACPs), C29H50N3O10PS*3, charge -1, SMILES [*]CCCCCCCCCCCCC(=O)CC(=O)SCCNC(=O)CCNC(=O)[C@H](O)C(C)(C)COP(=O)([O-])OC[C@H](N[*])C([*])=O
- H(+) (MNXM1; mnx:PROTON), H, charge 1, SMILES [H+]
- a long-chain fatty acyl-[acyl-carrier protein] (MNXM730372; metacycM:Long-Chain-Acyl-ACPs), C27H48N3O9PS*3, charge -1, SMILES [*]CCCCCCCCCCCCC(=O)SCCNC(=O)CCNC(=O)[C@H](O)C(C)(C)COP(=O)([O-])OC[C@H](N[*])C([*])=O
- a malonyl-[acp] (MNXM731939; metacycM:MALONYL-ACP), C17H26N3O11PS*2, charge -2, SMILES [*]N[C@@H](COP(=O)([O-])OCC(C)(C)[C@@H](O)C(=O)NCCC(=O)NCCSC(=O)CC(=O)[O-])C([*])=O
EC numbers: 2.3.1.41 (beta-ketoacyl-[acyl-carrier-protein] synthase I)

The same reaction in each source database:
- MetaCyc 2.3.1.41-RXN: a long-chain fatty acyl-[acyl-carrier protein] + a malonyl-[acp] + H+ => a long-chain 3-oxoacyl-[acp] + CO2 + a soluble [acyl-carrier protein]
